Organism: Escherichia coli K-12 MG1655
General function: transcription, DNA-templated
Specific function: This protein is a repressor of division inhibition gene dicB.

## Gene Ontology
Function: cell cycle; cell division; DNA binding; regulation of transcription, DNA-templated; sequence-specific DNA binding; transcription, DNA-templated

Protein: HTH-type transcriptional regulator DicA (dicA, b1570, UniProt P06966)